Pathway figure: Environment‐induced epigenetic reprogramming in genomic regulatory elements in smoking mothers and their children
Paper: PMC4812527
